A drug

## Properties
  Formula: C14H16N2O4
  Exact mass: 276.111
  Mol weight: 276.2878

## Efficacy
  Platelet aggregation inhibitor, Phosphodiesterase inhibitor

## Pathways of the targets
  cAMP signaling pathway (hsa04024)

Name of this drug: Oxagrelate (USAN/INN)
KEGG drug D05278

## Classification
  Target-based classification of drugs > Enzymes > Hydrolases (EC3) > Phosphodiesterases > PDE

## Cross-references
  CAS: 56611-65-5
  PubChem: 47206985
  LigandBox: D05278
  NIKKAJI: J22.278J
